Kinetic measurements of one enzymatic reaction
Neonectria radicicola: ketosteroid monooxygenase (EC 1.14.13.54).
  forward direction; rate law Michaelis-Menten; pH 7.4, 35 °C; Km(NADPH) 4.3e-06 M, concentration(NADPH) 5e-07 to 5e-06 M, concentration(unknown compound) 0.00633 mg/ml, concentration(Progesterone) 7.7e-05 M
Neonectria radicicola: ketosteroid monooxygenase (EC 1.14.13.54). Source: Studies on steroid monooxygenase from Cylindrocarpon radicicola ATCC 11011. Purification and characterization (PMID 3486863).
  forward direction; tissue mycelium; rate law Michaelis-Menten; pH 7.4, 35 °C; concentration(Progesterone) 2e-07 to 3.1e-06 M, concentration(NADPH) 1.7e-05 M, concentration(unknown compound) 0.00633 mg/ml, Km(Progesterone) 4.1e-07 M
  forward direction; tissue mycelium; rate law Michaelis-Menten; pH 7.4, 30 °C; concentration(O2) 3.125e-05 to 0.0001 M, concentration(NADPH) 0.000225 M, Km(O2) 7.1e-05 M, concentration(Progesterone) 0.00015 M

Reaction: H+ + NADPH + O2 + Progesterone <-> H2O + NADP+ + Testosterone acetate (SABIO-RK)
KEGG Reaction: R02210
MetaNetX Reaction: MNXR147567
Rhea Reaction: 11700
MetaCyc Reaction: RXN-7817